FZD8 (Homo sapiens): relations recorded in Comparative Toxicogenomics Database
This database curates links between chemicals and genes. Its gene-to-gene pairs are inferred by rule, often only because both genes are linked to the same chemical, so the cited papers may not show a direct effect.

FZD8 has its expression controlled by NOG [PMID 27188386]; TGFB1 [PMID 30165855].
FZD8 is affected by 17beta-estradiol [PMID 21185374, 30165855]; 2,2',4,4'-Tetrabromodiphenyl ether [PMID 31326446]; 2,2',5,5'-tetrachlorobiphenyl [PMID 36804509]; 3,3',5,5'-tetrabromobisphenol A [PMID 31326446]; Copper [PMID 30911355]; Tetrachlorobisphenol A [PMID 31326446]; aflatoxin B1 [PMID 30157460]; all-trans-retinoic acid [PMID 31600526]; atrazine [PMID 18585445, 22378314]; benzo[a]pyrene [PMID 27901495]; butanal [PMID 26079696]; camptothecin [PMID 30720231]; carbamazepine [PMID 22634333, 25979313]; chelator [PMID 30911355]; cisplatin [PMID 27392435]; copper(II) sulfate [PMID 19549813]; decabromodiphenyl ether [PMID 31326446]; deguelin [PMID 19861542]; dorsomorphin [PMID 27188386]; entinostat [PMID 26272509, 27188386]; flame retardant [PMID 27219277]; kojic acid [PMID 16595896]; methylisothiazolinone [PMID 31629900]; methylmercury chloride [PMID 23179753]; nickel atom [PMID 25583101].
FZD8 is affected by panobinostat [PMID 27188386]; paracetamol [PMID 21420995, 33387578]; phenylmercury acetate [PMID 26272509, 27188386]; silicon dioxide [PMID 25895662]; sodium arsenite [PMID 34032870]; thalidomide [PMID 24154490]; trichostatin A [PMID 26272509, 27188386]; valproic acid [PMID 17963808, 23179753, 24383497, 25979313, 26272509, 27188386 and 2 more].